References for The Archaeosortase/Exosortase/Rhomosortase (Sortase) Family (TC 9.B.297)

Abdul Halim, M.F., F. Pfeiffer, J. Zou, A. Frisch, D. Haft, S. Wu, N. Tolić, H. Brewer, S.H. Payne, L. Paša-Tolić, and M. Pohlschroder. (2013). Haloferax volcanii archaeosortase is required for motility, mating, and C-terminal processing of the S-layer glycoprotein. Mol. Microbiol. 88: 1164-1175.
Abdul Halim, M.F., J.D. Stoltzfus, S. Schulze, M. Hippler, and M. Pohlschroder. (2017). ArtA-Dependent Processing of a Tat Substrate Containing a Conserved Tripartite Structure That Is Not Localized at the C Terminus. J. Bacteriol. 199:.
Abdul Halim, M.F., K.R. Karch, Y. Zhou, D.H. Haft, B.A. Garcia, and M. Pohlschroder. (2015). Permuting the PGF Signature Motif Blocks both Archaeosortase-Dependent C-Terminal Cleavage and Prenyl Lipid Attachment for the Haloferax volcanii S-Layer Glycoprotein. J. Bacteriol. 198: 808-815.
Abdul Halim, M.F., R. Rodriguez, J.D. Stoltzfus, I.G. Duggin, and M. Pohlschroder. (2018). Conserved residues are critical for Haloferax volcanii archaeosortase catalytic activity: Implications for convergent evolution of the catalytic mechanisms of non-homologous sortases from archaea and bacteria. Mol. Microbiol. 108: 276-287.
Giménez, M.I., M. Cerletti, and R.E. De Castro. (2015). Archaeal membrane-associated proteases: insights on Haloferax volcanii and other haloarchaea. Front Microbiol 6: 39.
Haft, D.H. (2024). discovery of the myxosortases that process MYXO-CTERM and three novel prokaryotic C-terminal protein-sorting signals that share invariant Cys residues. J. Bacteriol. 206: e0017323.
Haft, D.H., S.H. Payne, and J.D. Selengut. (2012). Archaeosortases and exosortases are widely distributed systems linking membrane transit with posttranslational modification. J. Bacteriol. 194: 36-48.